Text mining of the figure suggests these Homo sapiens genes: BAX, FAS, ATF6

Caption: Proposed mechanism underlying the anti-hepatic effects of 612. Cells treated with 612 underwent ER- and Golgi-stress with the increased expression of signature receptors IRE1α, ATF6, PERK and ARF4 as well as the induction of the downstream signaling pathways. ER-stress led to increased phosphorylation of c-Jun N-terminal kinase (JNK) and expression of a gene regulator CHOP which substantially up-regulated the expression of pro-apoptotic protein Bak/Bax and down-regulated the anti-apoptotic protein Bcl-2 and led to the induction of apoptosis through the intrinsic pathway. Moreover, ER stress can cause the imbalance of calcium homeostasis in the endoplasmic reticulum, which activated P-JNK and up-regulated the expression of Fas death receptor, increased the sensitivity of HCC cells to Fas activating antibody induced extrinsic apoptosis
Paper: Cytotoxic Effect of a β1,4-Galactosyltransferase Inhibitor in Hepatic Carcinoma Cells. Zhe Dai, et al. Cells. 2026 Feb;15(3). PMC12897170, F7
Pathway figure: Proposed mechanism underlying the anti-hepatic effects of 612
